Caption: Current and future transplant pathways for people with T1D. Currently, in select adults with renal failure and type 1 diabetes (T1D), simulataneous pancreas‐kidney (SPK) transplant offered to adults that meet age, BMI and fitness criteria; otherwise simultaneous islet and kidney (SIK)/islets after kidney (IAK) transplant offered. Islet transplant alone (ITA) is offered to adults with severe hypo‐glycaemia and glycaemic instability where treatment is optimised and CNI‐associated immunosuppression is given. Early phase clinical trials have shown success of islet transplantation into the liver in people with a kidney transplant under calcineurin inhibitor (CNI)‐free immunosuppression42 and of human embryonic stem cell (hESC) islet transplantation into the liver with CNI immunosuppression administered.17 In the next stage of clinical trials, sc‐islet transplantation with or without kidney transplantation is done under CNI immunosuppression with evolution to CNI‐free immunosuppression. In the context of sc‐islet transplantation alone, clinical trials are anticipated to be done with CNI‐free immunosuppression with evolution to immunosuppression‐free protocols either with gene‐edited hypoimmune islets19 or encapsulated islets48 with potentially local immunomodulation.49 CNI, calcineurin inhibitor; HPV, hepatic portal vein; hESC, human embryonic stem cell; IAK, islets after kidney; ITA, islet transplant alone; SC, stem cell; SIK, simultaneous islet and kidney; SPK, simultaneous pancreas–kidney; T1D, type 1 diabetes
Paper: A UK key opinion leader perspective: Navigating the immunological and logistical transformation brought by stem cell‐derived islets for the treatment of type 1 diabetes. Thomas Strakosch, et al. Diabet Med. 2026 Jan 20;43(3). PMC12900497, F1
Pathway figure: Current and future transplant pathways for people with T1D
